Caption: The scheme summarizes metabolic pathways identified so far in the glycosomes of Leishmania and T. brucei. EC numbers of enzymes identified only in the Leishmania glycosome are indicated in black boxes with white text, those identified only in T. brucei are indicated in italics, and those found in the glycosome of both species are indicated in bold. Predicted transport processes across the glycosomal membrane are indicated by the circled question marks and dashed arrows. Letters in black circles indicate the different metabolic pathways as follows: A: glycolysis; B: succinic fermentation; C: pentose phosphate pathway; D: superoxide and trypanothione metabolism; E: purine salvage; F: pyrimidine metabolism; G: mannose metabolism; H: glycerolipid biosynthesis; I: β-oxidation of fatty acids; L: phosphoarginine metabolism; M: mevalonate pathway; N: phospholipid degradation. Abbreviations used are: Acyl-GPC, 1-acyl-glycero-phosphocholine; Acyl-GPE, 1-acyl-glycero-phosphoethanolamine; AOX, alternative oxidase; DHA, dehydroascorbate; MDHA, monodehydroxyascorbate; NB, nucleobases; PRPP, 5-phosphoribosyl 1-pyrophosphate.
Paper: Proteins and lipids of glycosomal membranes from Leishmania tarentolae and Trypanosoma brucei . Claudia Colasante, et al. F1000Res. 2013;2:27. PMC3814921, F2
Pathway figure: Putative glycosomal pathway scheme
